# Sphingolipid metabolism (PW002479)

Organism: Saccharomyces cerevisiae S288C
Source: YMDB

## Reactions of these enzymes among the pathway's metabolites
1. Palmityl-CoA + L-Serine => 3-Dehydrosphinganine + Carbon dioxide; enzyme: Serine palmitoyltransferase 1 (LCB1)
2. hydron + NADPH + 3-Dehydrosphinganine => NADP + Sphinganine; enzyme: 3-ketodihydrosphingosine reductase TSC10 (TSC10)
3. Succinyl-CoA + Sphinganine => Dihydroceramide + Coenzyme A; enzyme: Sphingosine N-acyltransferase LAG1 (LAG1), Sphingosine N-acyltransferase LAC1 (LAC1)
4. Sphinganine + Adenosine triphosphate => hydron + Sphinganine 1-phosphate + ADP; enzyme: Sphingoid long chain base kinase 4 (LCB4), Sphingoid long chain base kinase 5 (LCB5)
5. Sphinganine + Ferrocytochrome + oxygen + hydron <=> Phytosphingosine + ferricytochrome c + water; enzyme: Sphingolipid C4-hydroxylase SUR2 (SUR2)
6. Sphinganine + NADPH + hydron + oxygen => NADP + Phytosphingosine + water; enzyme: Sphingolipid C4-hydroxylase SUR2 (SUR2)
7. Palmityl-CoA + L-Serine => 3-Dehydrosphinganine + Carbon dioxide + Coenzyme A; enzyme: Serine palmitoyltransferase 1 (LCB1), Serine palmitoyltransferase 2 (LCB2)

## Proteins
Serine palmitoyltransferase 1 (LCB1, YMR296C, P25045); Sphingosine N-acyltransferase LAG1 (LAG1, YHL003C, P38703); Serine palmitoyltransferase 2 (LCB2, YDR062W, P40970); Sphingosine N-acyltransferase LAC1 (LAC1, YKL008C, P28496); Sphingoid long chain base kinase 4 (LCB4, YOR171C, Q12246); Sphingoid long chain base kinase 5 (LCB5, YLR260W, Q06147); Sphingosine-1-phosphate lyase (DPL1, YDR294C, Q05567); 3-ketodihydrosphingosine reductase TSC10 (TSC10, YBR265W, P38342); Sphingolipid C4-hydroxylase SUR2 (SUR2, YDR297W, P38992); Lipid phosphate phosphatase 1 (LPP1, YDR503C, Q04396); Diacylglycerol pyrophosphate phosphatase 1 (DPP1, YDR284C, Q05521)

## Metabolites
Coenzyme A; Adenosine triphosphate; L-Serine; O-Phosphoethanolamine; 3-Dehydrosphinganine; Sphingosine; Phosphorylcholine; Phytosphingosine; Sphinganine 1-phosphate; Palmityl-CoA; Sphinganine; Calcium(2+); Pyridoxal 5'-phosphate; Palmitaldehyde; NADPH; NADP; Succinyl-CoA; palmitoyl-CoA; decanoyl-CoA; hydron; water; oxygen; phosphate; Carbon dioxide; ADP; (2S,3S,4R)-2-aminoicosane-1,3,4-triol; 4-Hydroxysphinganine; Magnesium; Zinc; SM C18:0; Sphingosine 1-phosphate; Ceramide (d18:1/18:0); Dihydroceramide; Galactosylglycerol; PC(15:0/18:2(9Z,12Z)); Ferrocytochrome; ferricytochrome c